Organism: Mus musculus
Source: PhosphoSitePlus regulatory sites

Modified sites with a known effect (1):
- T34 phosphorylation: FLEDCACtPERMAEA | domain BIR | function: protein stabilization; ubiquitination | process: carcinogenesis, induced; apoptosis, inhibited; cell growth, altered | PMID 10949038; 18816410; 36450751

Protein: Birc5 (baculoviral IAP repeat-containing 5)
Protein type: Apoptosis
UniProt: O70201
